Pralidoxime Compounds
Macaca mulatta, Comparative Toxicogenomics Database, MeSH D011220

Interactions in context:
- Pralidoxime Compounds inhibits the reaction [cyclohexyl methylphosphonofluoridate results in decreased activity of ACHE protein] (PMID 18555982)
- Pralidoxime Compounds inhibits the reaction [S-(N,N-diethylaminoethyl) isobutyl methylphosphothiolate results in decreased activity of ACHE protein] (PMID 18555982)
- Pralidoxime Compounds inhibits the reaction [Soman results in decreased activity of ACHE protein] (PMID 18555982)
